Caption: Mapping of mechanically stimulated amino acids in metabolic pathways. Amino acids that are bolded and underlined were upregulated in SW1353 cells that were exposed to compression and shear force. Those bolded only were upregulated in cells exposed to compression. Amino acids that are not bolded nor underlined were not detected (tryptophan, tyrosine, phenylalanine). Intermediates of interest include ribose-5-phosphate, 3-phosphoglycerate, pyruvate, α-ketoglutarate and oxaloacetate. Additionally, pyrimidine metabolism was upregulated in samples exposed to 30 min of compression that stems from the pentose phosphate pathway.
Paper: Effects of mechanical stimulation on metabolomic profiles of SW1353 chondrocytes: shear and compression. Hope D. Welhaven, et al. Biol Open. 2022 Jan 15;11(1):bio058895. PMC8822358, F7
Pathway figure: Mechanical stimulation on metabolomic profiles of SW1353 chondrocytes: shear and compression
